H2AC20 (histone cluster 2, H2ac)
Signalling relations curated in SPIKE. Organism: Homo sapiens.

Upstream: RNF8 activates (+) H2AC20 by ubiquitination. h2a=hist2h2ac [Mailand 2007, PMID 18001824]
Upstream: RNF2 activates (+) H2AC20 by ubiquitination [Bergink 2006, PMID 16702407]